A KEGG ortholog group

[Reactions catalysed]
- (R)-S-Adenosyl-L-methionine + H2O <=> Adenosine + L-Methionine (R12098)

[Functional classification]
- KEGG Orthology (KO) > Not Included in Pathway or Brite > Unclassified: metabolism > Enzymes with EC numbers
- Enzymes > 3. Hydrolases > 3.13  Acting on carbon-sulfur bonds > 3.13.2  Thioether and trialkylsulfonium hydrolases > 3.13.2.3  (R)-S-adenosyl-L-methionine hydrolase (adenosine-forming)

The ortholog described above: S-adenosyl-L-methionine hydrolase (adenosine-forming)
KEGG ortholog K22205
EC: 3.13.2.3

[Cross-references]
- COG: COG1912

[References]
- Eustaquio AS et al. S-Adenosyl-L-methionine hydrolase (adenosine-forming), a conserved bacterial and archaeal protein related to SAM-dependent halogenases. Chembiochem 9:2215-9 (2008) doi:10.1002/cbic.200800341
- Deng H et al. Mechanistic insights into water activation in SAM hydroxide adenosyltransferase (duf-62). Chembiochem 10:2455-9 (2009) doi:10.1002/cbic.200900369
